Organism: Homo sapiens

Regulation collected from pathway and interaction resources:
AR (Androgen receptor) regulates transcription of [this gene product] [HTRIdb; PMID 20610535]
FOXP3 (Forkhead box protein P3) regulates transcription of [this gene product] [HTRIdb; PMID 20554955]
Binding partners, no direction known: LRRC8A [HINT, IntAct; PMID 24790029, 33961781]

Intercellular roles and location: intracellular, ion channel, plasma membrane, transmembrane, transporter

Target: LRRC8B
Identifier: Q6P9F7
Protein name: Volume-regulated anion channel subunit LRRC8B